Reaction: 3'-S-hydroxy-pravastatin-tetranor (MNXM744434) [side 1] = 3'-S-hydroxy-pravastatin-tetranor (MNXM744434) [side 2]
Mass and charge balanced. Transport between compartments.
Compounds:
- 3'-S-hydroxy-pravastatin-tetranor (MNXM744434; biggM:3hpvstet), C19H27NaO6, charge 0, SMILES CC(O)C(C)C(=O)OC1CC(O)C=C2C=CC(C)C(CCC(=O)O[Na])C21

The same reaction in each source database:
- BiGG: 3'-S-hydroxy-pravastatin-tetranor [extracellular] = 3'-S-hydroxy-pravastatin-tetranor [cytosol]
- BiGG: 3'-S-hydroxy-pravastatin-tetranor [model boundary] = 3'-S-hydroxy-pravastatin-tetranor [extracellular]

Names: Exit of 3-S-hydroxy-pravastatin-tetranor into hepatic vein; Exchange reaction of 3-S-hydroxy-pravastatin-tetranor in hepatic vein

Source identifiers: BiGG 3HPVSTETtev, BiGG EX_3hpvstet_e
MetaNetX MNXR156358
